Escherichia coli serotype O:183/Shigella boydii serotype O:10 O antigen biosynthesis

Organisms with evidence: Bacillus subtilis subsp. subtilis str. 168, Escherichia coli str. K-12 substr. MG1655, Staphylococcus aureus, Bacillus spizizenii str. W23, Escherichia coli, Escherichia coli O157:H7
Source: MetaCyc
The source copy stores no step order; order and directions below are inferred from shared metabolites.

Identifier: PWY-8234
Pathway class: O-Antigen Biosynthesis
Expected taxonomic range: Gammaproteobacteria
Key reactions: UDP-Ribose:beta-D-GlcA-(1,4)-alpha-D-Gal-(1,6)-alpha-D-Man-(1,2)-alpha-D-Man-(1,3)-alpha-D-GalNAc-PP-Und beta-(1,4)-ribosyltranferase

Steps:
1. UDP-N-acetyl-α-D-glucosamine + di-trans,octa-cis-undecaprenyl phosphate => N-acetyl-α-D-glucosaminyldiphospho-ditrans,octacis-undecaprenol + UMP (EC 2.7.8.33; GLCNACPTRANS-RXN)
   enzyme: UDP-N-acetylglucosamine—undecaprenyl-phosphate N-acetylglucosaminephosphotransferase [Bacillus subtilis], encoded by tagO (BSU35530); inhibited by a tunicamycin; located in plasma membrane (sensu Gram-positive Bacteria)
   enzyme: UDP-N-acetylglucosamine—undecaprenyl-phosphate N-acetylglucosaminephosphotransferase [Escherichia coli], encoded by rfe (b3784); cofactors: Mg2+; activated by CHAPS; inhibited by a tunicamycin; located in inner membrane (sensu Gram-negative Bacteria), cell wall (sensu Gram-negative Bacteria)
   enzyme: UDP-N-acetylglucosamine—undecaprenyl-phosphate N-acetylglucosaminephosphotransferase [Staphylococcus aureus], encoded by tarO (X5EH87); inhibited by a tunicamycin
   enzyme: undecaprenyl-phosphate N-acetylglucosaminyl 1-phosphate transferase [Bacillus subtilis], encoded by tarO (Q3V4K4); inhibited by a tunicamycin
   enzyme: UDP-N-acetylglucosamine—undecaprenyl-phosphate N-acetylglucosaminephosphotransferase, gene not recorded
   enzyme: UDP-N-acetylglucosamine-undecaprenyl-phosphate N-acetylglucosaminephosphotransferase [Escherichia coli], encoded by wecA
2. N-acetyl-α-D-glucosaminyldiphospho-ditrans,octacis-undecaprenol => N-acetyl-α-D-galactosaminyldiphospho-ditrans,octacis-undecaprenol (EC 5.1.3.26; RXN-14572)
   enzyme: N-acetyl-α-D-glucosaminyl-diphospho-ditrans,octacis-undecaprenol 4-epimerase [Escherichia coli], encoded by gnu (Q4KXC7), gnu (Z3206)
3. GDP-α-D-mannose + N-acetyl-α-D-galactosaminyldiphospho-ditrans,octacis-undecaprenol => GDP + alpha-D-Man-(1->3)-alpha-D-GalNAc-PP-Und + H+ (EC 2.4.1.-; RXN-22166)
   enzyme: GDP-Man:alpha-D-GalNAc-PP-Und alpha-(1,3)-mannosyltransferase, gene not recorded
4. GDP-α-D-mannose + alpha-D-Man-(1->3)-alpha-D-GalNAc-PP-Und => GDP + alpha-D-Man-(1->2)-alpha-D-Man-(1->3)-alpha-D-GalNAc-PP-Und + H+ (EC 2.4.1.-; RXN-22167)
   enzyme: GDP-Man:alpha-D-Man-(1,3)-alpha-D-GalNAc-PP-Und alpha-(1,2)-mannosyltransferase, gene not recorded
5. UDP-α-D-galactose + alpha-D-Man-(1->2)-alpha-D-Man-(1->3)-alpha-D-GalNAc-PP-Und => alpha-D-Gal-(1->6)-alpha-D-Man-(1->2)-alpha-D-Man-(1->3)-alpha-D-GalNAc-PP-Und + UDP + H+ (EC 2.4.1.-; RXN-22168)
   enzyme: UDP-Gal:alpha-D-Man-(1,2)-alpha-D-Man-(1,3)-alpha-D-GalNAc-PP-Und alpha-(1,6)-galactosyltransferase, gene not recorded
6. UDP-α-D-glucuronate + alpha-D-Gal-(1->6)-alpha-D-Man-(1->2)-alpha-D-Man-(1->3)-alpha-D-GalNAc-PP-Und => UDP + beta-D-GlcA-(1->4)-alpha-D-Gal-(1->6)-alpha-D-Man-(1->2)-alpha-D-Man-(1->3)-alpha-D-GalNAc-PP-Und + H+ (EC 2.4.1.-; RXN-22169)
   enzyme: UDP-GlcA:alpha-D-Gal-(1,6)-alpha-D-Man-(1,2)-alpha-D-Man-(1,3)-alpha-D-GalNAc-PP-Und beta-(1,4)-glucuronosyltransferase, gene not recorded
7. an NDP-D-ribose + beta-D-GlcA-(1->4)-alpha-D-Gal-(1->6)-alpha-D-Man-(1->2)-alpha-D-Man-(1->3)-alpha-D-GalNAc-PP-Und => a nucleoside diphosphate + beta-D-Ribf-(1->4)-beta-D-GlcA-(1->4)-alpha-D-Gal-(1->6)-alpha-D-Man-(1->2)-alpha-D-Man-(1->3)-alpha-D-GalNAc-PP-Und + H+ (EC 2.4.1.-; RXN-22173)
   enzyme: UDP-Ribose:beta-D-GlcA-(1,4)-alpha-D-Gal-(1,6)-alpha-D-Man-(1,2)-alpha-D-Man-(1,3)-alpha-D-GalNAc-PP-Und beta-(1,4)-ribosyltranferase, gene not recorded
8. beta-D-Ribf-(1->4)-beta-D-GlcA-(1->4)-alpha-D-Gal-(1->6)-alpha-D-Man-(1->2)-alpha-D-Man-(1->3)-alpha-D-GalNAc-PP-Und + H+ [out] => beta-D-Ribf-(1->4)-beta-D-GlcA-(1->4)-alpha-D-Gal-(1->6)-alpha-D-Man-(1->2)-alpha-D-Man-(1->3)-alpha-D-GalNAc-PP-Und [out] + H+ (RXN-22179)
   enzyme: Escherichia coli O183 antigen repeat unit flippase, gene not recorded
9. 2 beta-D-Ribf-(1->4)-beta-D-GlcA-(1->4)-alpha-D-Gal-(1->6)-alpha-D-Man-(1->2)-alpha-D-Man-(1->3)-alpha-D-GalNAc-PP-Und => Escherichia coli serotype O:183 O antigen + di-trans,octa-cis-undecaprenyl diphosphate + H+ (EC 2.4.99.-; RXN-22180)
   enzyme: Escherichia coli O:183 antigen polymerase, gene not recorded
   follows step 7

Genes (5): tagO, rfe, tarO, wecA, gnu
